Text mining of the figure suggests these Homo sapiens genes: SMC3, SMAD4, BUB1, BUB3, PCNA, CDK2, CDK7, MYT1, E2F4, CDC7, HLA-DRB1, ORC2, ORC3, CDC20, CDC25A, CDC45, SKP2, CDH1, DBF4, ORC1, ORC4, ORC6

Caption: Overall, ethanol exposure altered more genes in this KEGG pathway in WT mice than p53 KO mice. Several of the genes that were increased in WT mice after ethanol were decreased in p53 KO, and vice versa. Same convention as .
Paper: Heterogeneity of p53 dependent genomic responses following ethanol exposure in a developmental mouse model of fetal alcohol spectrum disorder. Maria Camargo Moreno, et al. PLoS One. 2017;12(7):e0180873. PMC5516996, F5
Pathway figure: Heterogeneity of p53 dependent genomic responses following ethanol exposure in a developmental mouse model of fetal alcohol spectrum disorder
